Nitrogen Metabolism in Escherichia coli ED1a
Subsystem of iECED1_1282, a genome-scale metabolic model of Escherichia coli ED1a. It holds 9 reactions and 14 genes.

- Allantoin + H2O → Allantoate + H+ in the cytosol. Allantoinase (EC 3.5.2.5), encoded by allB [ECED1_0531].
- H+ + Nicotinamide adenine dinucleotide - reduced + 2 Nitric oxide → H2O + Nitrous oxide + Nicotinamide adenine dinucleotide in the cytosol. NADH:flavorubredoxin oxidoreductase (EC 1.7.1.14), encoded by norV [ECED1_3159] and norW [ECED1_3160].
- Nitrate [periplasm] + Ubiquinol-8 [cytosol] → H2O [periplasm] + Nitrite [periplasm] + Ubiquinone-8 [cytosol]. Nitrate reductase (Ubiquinol-8), encoded by (napB [ECED1_2668] and napA [ECED1_2671]) and napC [ECED1_2667] and napG [ECED1_2670] and napH [ECED1_2669].
- 2 H+ [periplasm] + Nitrite [periplasm] + 3 Ubiquinol-8 [cytosol] → 2 H2O [periplasm] + Ammonium [periplasm] + 3 Ubiquinone-8 [cytosol]. Nitrite Reductase (Ubiquinole-8, periplasm), encoded by nrfA [ECED1_4798] and nrfB [ECED1_4799] and nrfC [ECED1_4800] and nrfD [ECED1_4801].
- 2 H+ [periplasm] + 3 Menaquinol 8 [cytosol] + Nitrite [periplasm] → 2 H2O [periplasm] + 3 Menaquinone 8 [cytosol] + Ammonium [periplasm]. Nitrite Reductase (Menaquinole-8, periplasm), encoded by nrfA [ECED1_4798] and nrfB [ECED1_4799] and nrfC [ECED1_4800] and nrfD [ECED1_4801].
- Menaquinol 8 [cytosol] + Nitrate [periplasm] → H2O [periplasm] + Menaquinone 8 [cytosol] + Nitrite [periplasm]. Nitrate reductase (Menaquinol-8) (periplasm) (EC 1.7.99.4), encoded by (napB [ECED1_2668] and napA [ECED1_2671]) and napC [ECED1_2667].
- Nicotinamide adenine dinucleotide - reduced + 2 Nitric oxide + 2 O2 → H+ + Nicotinamide adenine dinucleotide + 2 Nitrate in the cytosol. Nitric oxide dioxygenase (EC 1.14.12.17), encoded by hmp [ECED1_2979].
- Nicotinamide adenine dinucleotide phosphate - reduced + 2 Nitric oxide + 2 O2 → H+ + Nicotinamide adenine dinucleotide phosphate + 2 Nitrate in the cytosol. Nitric oxide dioxygenase (EC 1.14.12.17), encoded by hmp [ECED1_2979].
- H2O + 2 H+ + (-)-Ureidoglycolate → CO2 + Glyoxylate + 2 Ammonium in the cytosol. Ureidoglycolate hydrolase (EC 3.5.3.19, 3.5.1.116), encoded by allA [ECED1_0526].